Variant: CALR mutation
KEGG variant 811v1, Homo sapiens
Type: Loss of function
Gene: CALR  calreticulin precursor

## Variations
- mutations; OmimVar: 109091

## Networks
- Efferocytosis (nt06535)

## Diseases
- Myelofibrosis (H01605)
- Essential thrombocythemia (H01612)

## References
- How J et al. Mutant calreticulin in myeloproliferative neoplasms. Blood 134:2242-2248 (2019) PMID:31562135
